Organism: Homo sapiens
EC: 3.1.4.17
Location: Cytoplasmic
General function: Involved in catalytic activity
Specific function: Cyclic nucleotide phosphodiesterase with a dual-specificity for the second messengers cAMP and cGMP, which are key regulators of many important physiological processes. Has a high affinity for both cAMP and cGMP.
Domains: PDEase_I (PF00233), PDEase_I_N (PF08499)

## Reactions
Nucleoside 3',5'-cyclic phosphate + Water = nucleoside 5'-phosphate (experimental data)
Cyclic AMP + Water = Adenosine monophosphate (experimental data; R00191)
Cyclic GMP + Water = Guanosine monophosphate (experimental data; R01234)

## Pathways
Calcium signaling pathway (map04020); Morphine addiction (map05032); Olfactory transduction (map04740); Purine metabolism (map00230)

## Associated metabolites
Cyclic AMP; Adenosine monophosphate; Cyclic GMP; Guanosine monophosphate; Water

## Gene Ontology
Biological process: activation of phospholipase C activity; epidermal growth factor receptor signaling pathway; fibroblast growth factor receptor signaling pathway; nerve growth factor receptor signaling pathway
Cellular component: cytosol
Function: hydrolase activity, acting on ester bonds; catalytic activity; hydrolase activity; phosphoric ester hydrolase activity; phosphoric diester hydrolase activity; cyclic-nucleotide phosphodiesterase activity; 3',5'-cyclic-nucleotide phosphodiesterase activity
Molecular function: metal ion binding; calmodulin-dependent cyclic-nucleotide phosphodiesterase activity
Process: biological regulation; regulation of biological process; regulation of cellular process; signal transduction

## References
PMID 14702039, PMID 19369195, PMID 8557689

Protein: Calcium/calmodulin-dependent 3',5'-cyclic nucleotide phosphodiesterase 1C (gene PDE1C, UniProt Q14123, HMDBP00605, locus 7p14.3); also called Cam-PDE 1C, hCam-3